Pathway figure: Host-Mediated Post-Translational Modifications (PTMs) in RNA Virus Pathogenesis
Paper: Role of Host-Mediated Post-Translational Modifications (PTMs) in RNA Virus Pathogenesis. Ramesh Kumar, et al. Int J Mol Sci. 2021 Jan;22(1):323. PMC7796338, F3

Caption: Carbohydrate and lipid moieties based post-translational modification. Carbohydrates based PTMs includes glycosylation and ADP ribosylation. Glycosylation plays a role in enhancing viral replication by increasing receptor binding, protein solubilization, virulence, and antigenicity of viral proteins. Glycosylation is also involved in the inhibition of viral replication. Mannose-binding lectin (MBL) binds to non-self glycoproteins such as viral proteins, activates the complement pathway, and inhibits viral replication. PARPs (Poly ADP ribose polymerases) mediated ADP ribosylation of viral proteins targets them for degradation, thus acting as anti-viral. The modification also works as pro-viral by targeting protein involved in the immune response during viral infection. Viruses also favors their growth by removing the ADP ribosylation, thereby favoring growth. Lipid molecules such as palmitoylation, myristoylation, and prenylation. The modifications favors viral replication by assisting in viral assembly. In contrast, these inhibit viral replication by triggering IFN response, bind to viral RNA, and inhibit viral replication or block membrane fusion.
